Ortholog: O78-antigen biosynthesis glycosyltransferase
KEGG ortholog K26072
Symbol: wejN
